Pathway figure: Endogenous Specialized Proresolving Mediators in Mast Cells and Their Involvement in Inflammation and Resolution
Paper: The Role of Endogenous Specialized Proresolving Mediators in Mast Cells and Their Involvement in Inflammation and Resolution. Nobuyuki Fukuishi, et al. Int J Mol Sci. 2025 Feb;26(4). PMC11855587, F2
Candidate Homo sapiens genes, from OCR of the figure and alias matching: PTGS2, MTCO2P12, AP1S2, ALOX5, ALOX15, ALOX12, IGBP1, TUBB3, AP4B1, BHLHE23

Caption: Biosynthetic pathway of lipoxin family from arachidonic acid
